MNXR152048: ADP ribose phosphorylase

Reaction: ADP-beta-D-ribose + phosphate = aldehydo-D-ribose 5-phosphate + 3 H(+) + ADP
Mass and charge balanced.
Compounds:
- ADP-beta-D-ribose (MNXM1104545; chebi:191409), C15H23N5O14P2, charge 0, SMILES NC1=C2N=CN([C@@H]3O[C@H](COP(=O)(O)OP(=O)(O)OC[C@H]4O[C@@H](O)[C@H](O)[C@@H]4O)[C@@H](O)[C@H]3O)C2=NC=N1
- phosphate (MNXM9; chebi:43474), HO4P, charge -2, SMILES [H]OP(=O)([O-])[O-]
- aldehydo-D-ribose 5-phosphate (MNXM1363911; chebi:58273), C5H9O8P, charge -2, SMILES O=C[C@H](O)[C@H](O)[C@H](O)COP(=O)([O-])[O-]
- H(+) (MNXM1; mnx:PROTON), H, charge 1, SMILES [H+]
- ADP (MNXM40333; chebi:456216), C10H12N5O10P2, charge -3, SMILES NC1=NC=NC2=C1N=CN2[C@@H]1O[C@H](COP(=O)([O-])OP(=O)([O-])[O-])[C@@H](O)[C@H]1O
EC numbers: 2.7.7.35 (ADP ribose phosphorylase)

The same reaction in each source database:
- MetaCyc 2.7.7.35-RXN: D-ribose 5-phosphate + H+ + ADP <= phosphate + ADP-D-ribose
